A human signalling or metabolic network element (an asterisk marks a variant)

## Definition
Fe2+ -> CDK5 -> MAPT -| (TUBA+TUBB)

## Steps
1) Fe2+ activates CDK5.
2) CDK5 activates MAPT.
3) MAPT inhibits (TUBA+TUBB) ((TUBA1A, TUBA1B, TUBA1C, TUBA3C, TUBA3D, TUBA3E, TUBA4A, TUBA8)+(TUBB, TUBB1, TUBB2A, TUBB2B, TUBB3, TUBB4A, TUBB4B, TUBB6, TUBB8)).

## Perturbants
  C14818 (Fe2+)  Fe2+

## Genes
  CDK5; cyclin dependent kinase 5 (GeneID 1020)
  MAPT; microtubule associated protein tau (GeneID 4137)
  TUBA1A; tubulin alpha 1a (GeneID 7846)
  TUBA1B; tubulin alpha 1b (GeneID 10376)
  TUBA1C; tubulin alpha 1c (GeneID 84790)
  TUBA3C; tubulin alpha 3c (GeneID 7278)
  TUBA3D; tubulin alpha 3d (GeneID 113457)
  TUBA3E; tubulin alpha 3e (GeneID 112714)
  TUBA4A; tubulin alpha 4a (GeneID 7277)
  TUBA8; tubulin alpha 8 (GeneID 51807)
  TUBB; tubulin beta class I (GeneID 203068)
  TUBB1; tubulin beta 1 class VI (GeneID 81027)
  TUBB2A; tubulin beta 2A class IIa (GeneID 7280)
  TUBB2B; tubulin beta 2B class IIb (GeneID 347733)
  TUBB3; tubulin beta 3 class III (GeneID 10381)
  TUBB4A; tubulin beta 4A class IVa (GeneID 10382)
  TUBB4B; tubulin beta 4B class IVb (GeneID 10383)
  TUBB6; tubulin beta 6 class V (GeneID 84617)
  TUBB8; tubulin beta 8 class VIII (GeneID 347688)

Name of this network: Iron to anterograde axonal transport
KEGG network element N01414, Homo sapiens
Type: Env factor

## Network maps
  Alzheimer disease (nt06460)
  Pathways of neurodegeneration (nt06466)

## Pathways
  Alzheimer disease (hsa05010)

## Diseases
  Alzheimer disease (H00056)

## References
  Li Y et al. Biometal Dyshomeostasis and Toxic Metal Accumulations in the Development of Alzheimer's Disease. Front Mol Neurosci 10:339 (2017) doi:10.3389/fnmol.2017.00339
  Wang L et al. Current understanding of metal ions in the pathogenesis of Alzheimer's disease. Transl Neurodegener 9:10 (2020) doi:10.1186/s40035-020-00189-z
  Wang ZX et al. Axonal transport defects in Alzheimer's disease. Mol Neurobiol 51:1309-21 (2015) doi:10.1007/s12035-014-8810-x
  Guo C et al. Deferoxamine inhibits iron induced hippocampal tau phosphorylation in the Alzheimer transgenic mouse brain. Neurochem Int 62:165-72 (2013) doi:10.1016/j.neuint.2012.12.005
  Wang JZ et al. Tau hyperphosphorylation induces apoptotic escape and triggers neurodegeneration in Alzheimer's disease. Neurosci Bull 30:359-66 (2014) doi:10.1007/s12264-013-1415-y
